Organisms with evidence: Arabidopsis thaliana
Source: MetaCyc

Reactions in order:
1. (indol-3-yl)acetate + L-phenylalanine + ATP => H+ + (indol-3-yl)acetyl-L-phenylalanine + AMP + diphosphate (EC 6.3.-.-)
   enzyme: indole-3-acetyl-phenylalanine synthetase [Arabidopsis thaliana], encoded by GH3.17 (At1g28130), GH3.4 (At1g59500), GH3.6 (At5g54510), GH3.5 (At4g27260), GH3.2, GH3.3
   enzyme: indole-3-acetyl-phenylalanine synthetase, gene not recorded (protein indole-3-acetyl-amido synthetase)
2. (indol-3-yl)acetate + L-valine + ATP => H+ + (indol-3-yl)acetyl-L-valine + AMP + diphosphate (EC 6.3.-.-)
   enzyme: indole-3-acetyl-valine synthetase, gene not recorded (protein indole-3-acetyl-amido synthetase)
   enzyme: indole-3-acetyl-valine synthetase [Arabidopsis thaliana], encoded by GH3.6 (At5g54510), GH3.5 (At4g27260), GH3.3
3. (indol-3-yl)acetate + L-glutamine + ATP => H+ + (indol-3-yl)acetyl-L-glutamine + AMP + diphosphate (EC 6.3.-.-)
   enzyme: indole-3-acetyl-glutamine synthetase [Arabidopsis thaliana], encoded by GH3.4 (At1g59500), GH3.17 (At1g28130), GH3.5 (At4g27260), GH3.6 (At5g54510), GH3.2
   enzyme: indole-3-acetyl-glutamine synthase, gene not recorded (protein indole-3-acetyl amido synthetase)
   follows step 1
4. (indol-3-yl)acetate + L-glutamate + ATP => H+ + (indol-3-yl)acetyl-L-glutamate + AMP + diphosphate (EC 6.3.-.-)
   enzyme: indole-3-acetyl-glutamate synthetase, gene not recorded (protein indole-3-acetyl amido synthetase)
   enzyme: indole-3-acetyl-glutamate synthetase [Arabidopsis thaliana], encoded by GH3.5 (At4g27260), GH3.6 (At5g54510), GH3.17 (At1g28130), GH3.4 (At1g59500), GH3.2, GH3.3
   follows step 1, 2
5. (indol-3-yl)acetate + L-aspartate + ATP => H+ + (indol-3-yl)acetyl-L-aspartate + AMP + diphosphate (EC 6.3.-.-)
   enzyme: indole-3-acetyl-aspartate synthetase [Arabidopsis thaliana], encoded by GH3.17 (At1g28130), GH3.6 (At5g54510), GH3.5 (At4g27260)
   enzyme: indole-3-acetyl-aspatate synthetase [Arabidopsis thaliana], encoded by GH3.4 (At1g59500), GH3.2, GH3.3
   enzyme: indole-3-acetyl-asparate synthetase, gene not recorded (protein indole-3-acetyl amido synthetase)
   enzyme: indole-3-acetyl-aspartate synthetase, gene not recorded (protein indole-3-acetyl-amido synthetase)
   follows step 1, 2, 3
6. (indol-3-yl)acetate + L-alanine + ATP => H+ + (indol-3-yl)acetyl-L-alanine + AMP + diphosphate (EC 6.3.-.-)
   enzyme: indole-3-acetyl-alanine sythetase [Arabidopsis thaliana], encoded by GH3.6 (At5g54510)
   enzyme: indole-3-acetyl-alanine synthetase [Arabidopsis thaliana], encoded by GH3.5 (At4g27260), GH3.17 (At1g28130)
   follows step 1, 2, 3, 4
7. (indol-3-yl)acetate + L-leucine + ATP => H+ + (indol-3-yl)acetyl-L-leucine + diphosphate + AMP (EC 6.3.-.-)
   enzyme: indole-3-acetyl-leucine synthetase [Arabidopsis thaliana], encoded by GH3.5 (At4g27260), GH3.2
   enzyme: indole-3-acetyl-leucine synthetase, gene not recorded (protein indole-3-acetyl amido synthetase)
   follows step 1, 2, 3, 4, 5

Genes (6): GH3.17, GH3.4, GH3.6, GH3.5, GH3.2, GH3.3

This is the pathway indole-3-acetate inactivation VIII

Identifier: PWY-6219
Synonyms: IAA-amino acid conjugate biosynthesis; indole-3-acetyl-amino acid conjugate biosynthesis; IAA-amide conjugate biosynthesis; indole-3-acetyl-amide conjugate biosynthesis; indole-3-acetic acid inactivation VIII
Pathway class: Indole-3-acetate Inactivation
Part of: superpathway of indole-3-acetate conjugate biosynthesis
Expected taxonomic range: Viridiplantae
